MNXR119147: pikromycin synthase

Reaction: neopikromycin + 2 a reduced ferredoxin [iron-sulfur] cluster + 2 H(+) + O2 = novapikromycin + 2 an oxidized ferredoxin [iron-sulfur] cluster + H2O
Mass and charge balanced.
Compounds:
- neopikromycin (MNXM146298; chebi:77350), C28H48NO8, charge 1, SMILES C[C@H]1C(=O)O[C@H]([C@@H](C)O)[C@H](C)/C=C/C(=O)[C@H](C)C[C@H](C)[C@H](O[C@@H]2O[C@H](C)C[C@H]([NH+](C)C)[C@H]2O)[C@@H](C)C1=O
- a reduced ferredoxin [iron-sulfur] cluster (MNXM169; metacycM:Reduced-ferredoxins), Fe2S2*8, charge 1, SMILES [*][*][Fe+2]1([*][*])[S-2][Fe+3]([*][*])([*][*])[S-2]1
- H(+) (MNXM1; mnx:PROTON), H, charge 1, SMILES [H+]
- O2 (MNXM735438; chebi:15379), O2, charge 0, SMILES O=O
- novapikromycin (MNXM146300; chebi:77351), C28H48NO9, charge 1, SMILES C[C@H]1C(=O)O[C@H]([C@@H](C)O)[C@@](C)(O)/C=C/C(=O)[C@H](C)C[C@H](C)[C@H](O[C@@H]2O[C@H](C)C[C@H]([NH+](C)C)[C@H]2O)[C@@H](C)C1=O
- an oxidized ferredoxin [iron-sulfur] cluster (MNXM178; metacycM:Oxidized-ferredoxins), Fe2S2*8, charge 2, SMILES [*][*][Fe+3]1([*][*])[S-2][Fe+3]([*][*])([*][*])[S-2]1
- H2O (WATER; mnx:WATER), H2O, charge 0, SMILES [H]O[H]
EC numbers: 1.14.15.33 (pikromycin synthase)

The same reaction in each source database:
- MetaCyc RXN-15110: neopikromycin + dioxygen + 2 a reduced ferredoxin [iron-sulfur] cluster + 2 H+ => novapikromycin + 2 an oxidized ferredoxin [iron-sulfur] cluster + H2O
